MNXR163921: glutathionyl-hydroquinone reductase

Reaction: glutathione disulfide + H(+) + 2,6-dichlorohydroquinone = glutathione + 2,6-dichloro-3-(glutathion-S-yl)-hydroquinone
Mass and charge balanced.
EC numbers: 1.8.5.7 (glutathionyl-hydroquinone reductase)

The same reaction in each source database:
- MetaCyc RXN-18403: 2,6-dichloro-3-(glutathion-S-yl)-hydroquinone + glutathione => H+ + 2,6-dichlorohydroquinone + glutathione disulfide
